renin
EC 3.4.23.15
Class: Hydrolases > Acting on peptide bonds (peptidases) > Aspartic endopeptidases
Also called: angiotensin-forming enzyme; angiotensinogenase

[Reaction]
Cleavage of Leu! bond in angiotensinogen to generate angiotensin I

[Comment]
Formed from prorenin in plasma and kidney. In peptidase family A1 (pepsin A family).

[Orthologs]
renin (REN, K01380): human REN

[History]
EC 3.4.23.15 created 1961 as EC 3.4.4.15, transferred 1972 to EC 3.4.99.19, transferred 1981 to EC 3.4.23.15

[References]
Inagami T and Murakami K. Pure Renin. Isolation from hog kidney and characterization. J Biol Chem 252:2978-83 (1977) PMID:16012
Slater EE. Renin. Methods Enzymol 80 Pt C:427-42 (1981) PMID:7043197
Inagami T. Structure and function of renin. J Hypertens Suppl 7:S3-8 (1989) PMID:2666611
Sielecki AR et al. Structure of recombinant human renin, a target for cardiovascular-active drugs, at 2.5 A resolution. Science 243:1346-51 (1989) PMID:2493678
